Organisms with evidence: Arabidopsis thaliana, Nicotiana attenuata
Source: MetaCyc

Steps:
1. (+)-7-epi-jasmonoyl-L-isoleucine + a reduced [NADPH-hemoprotein reductase] + oxygen => (+)-7-epi-12-hydroxyjasmonoyl-L-isoleucine + an oxidized [NADPH-hemoprotein reductase] + H2O (EC 1.14.14.48)
   enzyme: jasmonoyl-isoleucine-12-hydroxylase [Arabidopsis thaliana], encoded by CYP94B3 (At3g48520)
   enzyme: jasmonoyl-L-amino acid 12-hydroxylase [Arabidopsis thaliana], encoded by CYP94B1 (At5g63450)
2. (+)-7-epi-12-hydroxyjasmonoyl-L-isoleucine + a reduced [NADPH-hemoprotein reductase] + oxygen => (+)-7-epi-12-oxojasmonoyl-L-isoleucine + an oxidized [NADPH-hemoprotein reductase] + 2 H2O
   enzyme: 12-hydroxyjasmonoyl-amino acid conjugate 12-hydroxylase [Arabidopsis thaliana], encoded by CYP94C1 (At2g27690)
3. (+)-7-epi-12-oxojasmonoyl-L-isoleucine + a reduced [NADPH-hemoprotein reductase] + oxygen => (+)-7-epi-12-hydroxy-12-oxojasmonoyl-L-isoleucine + H2O + an oxidized [NADPH-hemoprotein reductase] + H+
   enzyme: 12-hydroxyjasmonoyl-amino acid conjugate 12-hydroxylase [Arabidopsis thaliana], encoded by CYP94C1 (At2g27690)
4. (+)-7-epi-12-hydroxyjasmonoyl-L-isoleucine + H2O => cis-tuberonic acid + L-isoleucine (EC 3.5.1.127)
   enzyme: 12-hydroxyjasmonoyl-L-isoleucine hydrolase [Arabidopsis thaliana], encoded by ILL4 (At1g51760); cofactors: Mn2+; located in endoplasmic reticulum
   enzyme: jasmonoyl-L-isoleucine hydrolase [Nicotiana attenuata], encoded by J1H (K9M7R4); cofactors: Mn2+
   enzyme: 12-hydroxyjasmonoyl-L-isoleucine hydrolase [Arabidopsis thaliana], encoded by ILL6 (At1g44350); cofactors: Mn2+
   follows step 1
5. UDP-α-D-glucose + cis-tuberonic acid => cis-tuberonic acid glucoside + UDP + H+ (EC 2.4.1.-)
   no enzyme is linked to this step in the database
6. 3'-phosphoadenylyl-sulfate + cis-tuberonic acid => adenosine 3',5'-bisphosphate + cis-12-sulfojasmonate + H+ (EC 2.8.2.39)
   enzyme: 12-hydroxyjasmonate sulfotransferase, gene not recorded
   enzyme: 12-hydroxyjasmonate sulfotransferase [Arabidopsis thaliana], encoded by ST2A
   follows step 4

Genes (7): CYP94B3, CYP94B1, CYP94C1, ILL4, J1H, ILL6, ST2A

The pathway described above is: jasmonoyl-L-isoleucine inactivation

Identifier: PWY-7859
Pathway class: Metabolite Inactivation
Linked pathways: (+)-7-epi-jasmonoyl-L-isoleucine -> jasmonoyl-amino acid conjugates biosynthesis I
Expected taxonomic range: Viridiplantae
Expected taxonomic range: Viridiplantae
